Reaction: prostaglandin G2 (MNXM1103934) = (5Z,8Z,11Z,14Z)-eicosatetraenoate (MNXM1107770) + 2 O2 (MNXM735438)
Mass and charge balanced.

The same reaction in each source database:
- BiGG: Prostaglandin-g2 = 2 O2 O2 + Arachidonic acid
- KEGG: Arachidonate + 2 Oxygen <=> Prostaglandin G2
- MetaCyc: arachidonate + 2 dioxygen => prostaglandin G2
- Rhea: (5Z,8Z,11Z,14Z)-eicosatetraenoate + 2 O2 = prostaglandin G2
- SABIO-RK: 2 O2 + Arachidonate = Prostaglandin G2
- ModelSEED: 2 O2 + Arachidonate = PGG2

Names: Prostaglandin-Endoperoxide Synthase; arachidonate:oxygen oxidoreductase; Arachidonate:oxygen oxidoreductase; R01590; prostaglandin-endoperoxide synthase
EC numbers: 1.14.99.1 (prostaglandin-endoperoxide synthase)
Source identifiers: BiGG HMR_1305, KEGG R01590, MetaCyc RXN-16678, Rhea 42596, SABIO-RK 1740, ModelSEED rxn01163
MetaNetX MNXR147374
